Uncharacterized protein yagF (yagF, b0269, UniProt P77596)

Organism: Escherichia coli K-12 MG1655
EC: 4.2.1.82
General function: Involved in metabolic process
Specific function: Specific function unknown

Gene Ontology:
Function: catalytic activity
Process: metabolic process

References:
PMID 9278503, PMID 16738553